Text mining of the figure suggests these Homo sapiens genes: PRKCG, PLCB4, PRKCB, PRKCE, PLCB3, PRKCA, DLD, PRKCH, PRKCZ, PRKCD, SRC, PLCB2, GEM, PLCB1, KISS1R, PRKD3, PRKCI, PRKCQ

Caption: Schematic diagram illustrating the main signaling pathways responsible for kisspeptin-induced depolarization and burst firing of GnRH neurons. Kisspeptin binds to the Gq-coupled GPR54 receptor to activate PLCβ, which catabolizes PIP2, potentiates TRPC channel activity, and inhibits the Kir channel activity. PKC, activated by the PIP2 hydrolysis product DAG, inhibits the activity of a calcium-activated slow afterhyperpolarization (sAHP) current (see Ref. ). cSRC, which is activated by kisspeptin/GRP54 signaling, potentiates the activity of TRPC4 channels. Calcium entering the cell via T-type channels may facilitate the activation of TRPC channels. The present findings for the signaling pathway underlying TRPC4 channel activation are highlighted in the box.
Paper: Kisspeptin Activation of TRPC4 Channels in Female GnRH Neurons Requires PIP2 Depletion and cSrc Kinase Activation. Chunguang Zhang, et al. Endocrinology. 2013 Aug;154(8):2772-2783. PMC3713215, F8
Pathway figure: Schematic diagram illustrating the main signaling pathways responsible for kisspeptin-induced depolarization and burst firing of GnRH neurons
